ESPL1: pathway-derived functional interactions
Reactome functional interaction network. Organism: Homo sapiens.

- ESPL1 acts on [catalysis] AHCTF1, AURKB, B9D2, BIRC5, BUB1, BUB1B, BUB3, CDC20, CDCA5, CDCA8, CENPA, CENPC, CENPE, CENPF, CENPH, CENPI, CENPK, CENPL, CENPM, CENPN, CENPO, CENPP, CENPQ, CENPS, CENPT, CENPU, CKAP5, CLASP1, CLASP2, CLIP1, DSN1, DYNC1H1, DYNC1I1, DYNC1I2, DYNC1LI1, DYNC1LI2, DYNLL1, DYNLL2, ERCC6L, INCENP, ITGB3BP, KIF18A, KIF2A, KIF2B, KIF2C, KNL1, KNTC1, MAD1L1, MAD2L1, MAPRE1, MIS12, NDC80, NDE1, NDEL1, NSL1, NUDC, NUF2, NUP107, NUP133, NUP160, NUP37, NUP43, NUP85, NUP98, PAFAH1B1, PDS5A, PDS5B, PLK1, PMF1, PPP1CC, RAD21, RANBP2, RANGAP1, RCC2, RPS27, SEC13, SEH1L, SGO1, SGO2, SKA1, SKA2, SMC1A, SMC3, SPC24, SPC25, SPDL1, STAG1, STAG2, TAOK1, WAPL, XPO1, ZW10, ZWILCH, ZWINT.
- ESPL1 is functionally linked, without direction, to [same complex, shared input] PTTG1.